Protein: Piwil2 (piwi-like RNA-mediated gene silencing 2)
Species: Mus musculus
Database: PhosphoSitePlus regulatory sites
Protein type: Apoptosis; Cancer Testis Antigen (CTA)
UniProt: Q8CDG1

Modified sites with a known effect (1):
- R74 monomethylation: VGLVSMFrGMGLDTA | function: molecular association, regulation; intracellular localization | protein binding: TDRKH (induced); TDRD9 (induced); TDRD1 (induced) | PMID 19584108
